Pathway figure: Protective and pathogenic functions of Th17 cells
Paper: TH17 Cells in Autoimmunity and Immunodeficiency: Protective or Pathogenic?. Ashish K. Marwaha, et al. Front Immunol. 2012;3:129. PMC3366440, F1
Automatic matches of the figure's words to Homo sapiens gene names (unchecked): IL21, LTA, IL17F, IL17A, FOXP3, STAT3, CD4

Caption: The protective and pathogenic functions of Th17 cells. Depending on the local cytokine environment, different subsets of Th17 cells arise and mediate distinct effector function. In the presence of IL-23, Th17 cells seem to be pro-inflammatory and can either make IFN-γ themselves or work in concert with Th1 cells to drive a positive feedback pathway of tissue damage such as that seen in psoriasis or RA. In Crohn’s disease, Th17 cells can differentiate in the gut into protective or pathogenic Th17 cells. In the presence of TGF-β and IL-21, Th17 are re-programmed into “regulatory” Th17 cells which seem to protect from intestinal inflammation.
